Protein lipoylation via endogenous pathway in Corynebacterium efficiens (strain DSM 44549 / YS-314 / AJ 12310 / JCM 11189 / NBRC 100395)

Class: Protein modification

Sub-pathway: protein N(6)-(lipoyl)lysine from octanoyl-[acyl-carrier-protein]
Step 1 of 2: Octanoyltransferase, gene lipB (CE2099), UniProt Q8FNP5, EC 2.3.1.181
  octanoyl-[ACP] + L-lysyl-[protein] = N(6)-octanoyl-L-lysyl-[protein] + holo-[ACP] + H(+) [RHEA:17665]
  Location: Cytoplasm
  Function: Catalyzes the transfer of endogenously produced octanoic acid from octanoyl-acyl-carrier-protein onto the lipoyl domains of lipoate-dependent enzymes. Lipoyl-ACP can also act as a substrate although octanoyl-ACP is likely to be the physiological substrate.
  Evidence for the pathway: by sequence model
Step 2 of 2: Lipoyl synthase, gene lipA (CE2100), UniProt Q8FNP4, EC 2.8.1.8
  [[Fe-S] cluster scaffold protein carrying a second [4Fe-4S](2+) cluster] + N(6)-octanoyl-L-lysyl-[protein] + 2 oxidized [2Fe-2S]-[ferredoxin] + 2 S-adenosyl-L-methionine + 4 H(+) = [[Fe-S] cluster scaffold protein] + N(6)-[(R)-dihydrolipoyl]-L-lysyl-[protein] + 4 Fe(3+) + 2 hydrogen sulfide + 2 5'-deoxyadenosine + 2 L-methionine + 2 reduced [2Fe-2S]-[ferredoxin] [RHEA:16585]
  Cofactors: [4Fe-4S] cluster
  Location: Cytoplasm
  Evidence for the pathway: by sequence model
